SEC27 (SGD:S000003105)
GO-CAM causal activity model. Organism: Saccharomyces cerevisiae S288C.

Annotated activities:
- SEC27 acts in endoplasmic reticulum to Golgi vesicle-mediated transport [mutant phenotype: PMID 7929113]
- SEC27 acts in intracellular mRNA localization (has end location mitochondrion; input OXA1) [mutant phenotype: PMID 27068463]
- SEC27 acts in late endosome to vacuole transport via multivesicular body sorting pathway [mutant phenotype: PMID 17101773]
- SEC27 acts in retrograde vesicle-mediated transport, Golgi to endoplasmic reticulum [mutant phenotype: PMID 8001155]
- SEC27 has ubiquitin binding [direct assay: PMID 21070969]
Other statements:
- SEC27 (part of COPI vesicle coat) [direct assay: PMID 21435344]